Complex: Birc6 homodimer complex
Species: Mus musculus
Database: CORUM
Description: It seems possible that only homodimerized full-length BRUCE possesses IAP activity and that the conformation of the 70 kDa dimer renders it inactive.
Purification: coimmunoprecipitation
Reference: PMID 15200957

Subunits (1):
- Birc6 (baculoviral IAP repeat-containing 6): Baculoviral IAP repeat-containing protein 6
